triclabendazole sulfoxide
Ovis aries, Comparative Toxicogenomics Database, MeSH C085104

Interactions in context:
- triclabendazole sulfoxide inhibits the reaction [ABCG2 protein results in increased transport of bisbenzimide ethoxide trihydrochloride] (PMID 24389113)

Effects on cell and tissue processes:
- triclabendazole sulfoxide inhibits the reaction [ABCG2 protein affects positive regulation of transport], in Madin Darby Canine Kidney Cells (PMID 24389113)
